MNXR153205: 3-methylmalate hydratase

Reaction: D-erythro-3-Methylmalate (MNXM725945) = Citraconate (MNXM727489) + H2O (WATER)
Not balanced or not checked.
Compounds:
- D-erythro-3-Methylmalate (MNXM725945; biggM:r3mmal)
- Citraconate (MNXM727489; biggM:citac)
- H2O (WATER; mnx:WATER), H2O, charge 0, SMILES [H]O[H]
EC numbers: 4.2.1.35 ((R)-2-methylmalate dehydratase)

The same reaction in each source database:
- BiGG CITCIb (3-methylmalate hydratase): D-erythro-3-Methylmalate = H2O H2O + Citraconate
